MNXR163368: Neurotransmitter:Sodium Symporter (Nss)

Reaction: Na(+) [side 1] + taurine [side 1] + chloride [side 1] = Na(+) [side 2] + taurine [side 2] + chloride [side 2]
Mass and charge balanced. Transport between compartments.
Compounds:
- Na(+) (MNXM27; chebi:29101), Na, charge 1, SMILES [Na+]
- taurine (MNXM282; chebi:507393), C2H7NO3S, charge 0, SMILES [NH3+]CCS(=O)(=O)[O-]
- chloride (MNXM735978; chebi:17996), Cl, charge -1, SMILES [Cl-]
EC numbers: 2.A.22.3.3

The same reaction in each source database:
- BiGG r1540 (Neurotransmitter:Sodium Symporter (Nss)): Chloride [cytosol] + Sodium [cytosol] + Taurine C2H7NO3S [cytosol] = Chloride [extracellular] + Sodium [extracellular] + Taurine C2H7NO3S [extracellular]
- VMH r1540: Sodium [extracellular] + Chloride [extracellular] + Taurine [extracellular] => Sodium [cytosol] + Chloride [cytosol] + Taurine [cytosol]
